MNXR161107: Phospholipid: diacylglycerol acyltransferase (20:5(5Z,8Z,11Z,14Z,17Z)/20:5(5Z,8Z,11Z,14Z,17Z)/22:6(4Z,7Z,10Z,13Z,16Z,19Z))

Reaction: 1,2-Diacyl-sn-glycerol(20:5(5Z,8Z,11Z,14Z,17Z)/20:5(5Z,8Z,11Z,14Z,17Z)) + Phosphatidylcholine(18:2(9Z,12Z)/22:6(4Z,7Z,10Z,13Z,16Z,19Z)) = 1-18:2(9Z,12Z)-2-lysophosphatidylcholine + Triacylglycerol (20:5(5Z,8Z,11Z,14Z,17Z)/20:5(5Z,8Z,11Z,14Z,17Z)/22:6(4Z,7Z,10Z,13Z,16Z,19Z))
Not balanced or not checked.

The same reaction in each source database:
- BiGG PLDAGAT_EPA_EPA_DHA_PC_8_c (Phospholipid: diacylglycerol acyltransferase (20:5(5Z,8Z,11Z,14Z,17Z)/20:5(5Z,8Z,11Z,14Z,17Z)/22:6(4Z,7Z,10Z,13Z,16Z,19Z))): 1-18:2(9Z,12Z)-2-lysophosphatidylcholine + Triacylglycerol (20:5(5Z,8Z,11Z,14Z,17Z)/20:5(5Z,8Z,11Z,14Z,17Z)/22:6(4Z,7Z,10Z,13Z,16Z,19Z)) = 1,2-Diacyl-sn-glycerol(20:5(5Z,8Z,11Z,14Z,17Z)/20:5(5Z,8Z,11Z,14Z,17Z)) + Phosphatidylcholine(18:2(9Z,12Z)/22:6(4Z,7Z,10Z,13Z,16Z,19Z))
